Organism: Mus musculus

Ligands in cell-cell communication lists:
Csf2 (Granulocyte-macrophage colony-stimulating factor): listed by CellChatDB v2, LIANA mouse consensus; IL4 signalling; secreted signaling; KEGG: mmu04060

Receptor: Csf2ra+Csf2rb